An enzyme

Reaction
ATP + butanoate = ADP + butanoyl phosphate

Reactions in KEGG
ATP + Butanoic acid <=> ADP + Butanoylphosphate (R01688)

Substrates
ATP; butanoate

Products
ADP; butanoyl phosphate

Pathways
Butanoate metabolism (map00650)
Metabolic pathways (map01100)

Name of this enzyme: butyrate kinase
EC 2.7.2.7
Class: Transferases > Transferring phosphorus-containing groups > Phosphotransferases with a carboxy group as acceptor
Systematic name: ATP:butanoate 1-phosphotransferase

Comment
The enzyme from Clostridium sp. also acts, more slowly, on pentanoate and propanoate, and on some branched-chain fatty acids (cf. EC 2.7.1.14 sedoheptulokinase).

Orthologs
butyrate kinase (buk, K00929)

History
EC 2.7.2.7 created 1972, modified 1986, modified 1990

References
Hartmanis MG. Butyrate kinase from Clostridium acetobutylicum. J Biol Chem 262:617-21 (1987) PMID:3027059
TWAROG R and WOLFE RS. Enzymatic phosphorylation of butyrate. J Biol Chem 237:2474-7 (1962) PMID:13923331
